Pathway: lipoprotein biosynthesis (diacylglyceryl transfer)
Organism: Prochlorococcus marinus (strain MIT 9211)

Class: Protein modification

Member: Phosphatidylglycerol--prolipoprotein diacylglyceryl transferase, gene lgt (P9211_04611), UniProt A9BE82, EC 2.5.1.145
  L-cysteinyl-[prolipoprotein] + a 1,2-diacyl-sn-glycero-3-phospho-(1'-sn-glycerol) = an S-1,2-diacyl-sn-glyceryl-L-cysteinyl-[prolipoprotein] + sn-glycerol 1-phosphate + H(+) [RHEA:56712]
  Location: Cell inner membrane; Multi-pass membrane protein
  Evidence for the pathway: by sequence model
